Organism: Homo sapiens
Source: CORUM
Cell line: HEK293 cells
Purification: coimmunoprecipitation
Reference: PMID 18088317

Subunits (2):
- RACK1 (receptor for activated C kinase 1): Small ribosomal subunit protein RACK1
- TBXA2R (thromboxane A2 receptor): Thromboxane A2 receptor

Complex: RACK1-TBXA2Rbeta complex
RACK1 directly binds to the C-terminus and the first intracellular loop of TPbeta. Cell surface expression of TPbeta was increased when RACK1 was overexpressed (PMID: 18088317). TBXA2R is alternatively spliced, the variant in this complex is the beta isoform of the thromboxane A2 receptor (TPbeta).
Functions: G protein-coupled receptor signaling pathway
